Left side:
- L-lysine [L-lysinium(1+)] (inside): CHEBI:32551; formula C6H15N2O2, charge 1; SMILES [NH3+]CCCC[C@H]([NH3+])C(=O)[O-]
- L-leucine [L-leucine zwitterion] (outside): CHEBI:57427; formula C6H13NO2, charge 0; SMILES CC(C)C[C@H]([NH3+])C(=O)[O-]
- Na(+) [sodium(1+)] (outside): CHEBI:29101; formula Na, charge 1; SMILES [Na+]
Right side:
- L-lysine [L-lysinium(1+)] (outside): CHEBI:32551; formula C6H15N2O2, charge 1; SMILES [NH3+]CCCC[C@H]([NH3+])C(=O)[O-]
- L-leucine [L-leucine zwitterion] (inside): CHEBI:57427; formula C6H13NO2, charge 0; SMILES CC(C)C[C@H]([NH3+])C(=O)[O-]
- Na(+) [sodium(1+)] (inside): CHEBI:29101; formula Na, charge 1; SMILES [Na+]
Reaction SMILES (left to right): [NH3+]CCCC[C@H]([NH3+])C(=O)[O-].CC(C)C[C@H]([NH3+])C(=O)[O-].[Na+]>>[NH3+]CCCC[C@H]([NH3+])C(=O)[O-].CC(C)C[C@H]([NH3+])C(=O)[O-].[Na+]
Status: approved, transport across a membrane, chemically balanced.

Enzymes curated in Swiss-Prot (3 proteins, 3 organisms):
- Rattus norvegicus (Rat): Slc7a7, Y+L amino acid transporter 1 (Q9R0S5; experimental; PMID:10777485)
- Homo sapiens (Human): SLC7A7, Y+L amino acid transporter 1 (Q9UM01; by similarity)
- Mus musculus (Mouse): Slc7a7, Y+L amino acid transporter 1 (Q9Z1K8; by similarity)

Literature: PMID:10777485

These participants make up RHEA:74971: L-lysine(in) + L-leucine(out) + Na(+)(out) = L-lysine(out) + L-leucine(in) + Na(+)(in)
